Organism: Homo sapiens

Complexes listed under this subunit:
1. [this subunit] x4 [PDB; PDB:6x8o]
2. [this subunit], BCL2L10 [PDB; PDB:4b4s]
3. [this subunit] x2, BCL2A1 x2 [PDB; PDB:2vm6, PDB:6rjp]

Subunit: BCL2L11